RHBDD3 (Homo sapiens): relations recorded in Comparative Toxicogenomics Database

RHBDD3 is affected by Arsenic [PMID 25304211]; N(alpha)-methyl-L-tryptophan [PMID 31054353]; Resveratrol [PMID 23557933]; Selenium [PMID 19244175]; all-trans-retinoic acid [PMID 15498508]; aristolochic acid A [PMID 33212167]; atrazine [PMID 22378314]; cisplatin [PMID 27392435]; cobalt dichloride [PMID 19376846]; cyclosporin A [PMID 20106945]; menadione [PMID 20044591]; quercetin [PMID 21632981]; sodium arsenite [PMID 28589171]; sunitinib [PMID 31533062]; tamibarotene [PMID 15498508].